Interrelationship between PIM, AKT and mTOR adapted from figure 2 of []
PIM Kinases and Their Relevance to the PI3K/AKT/mTOR Pathway in the Regulation of Ovarian Cancer. Aziz Ur Rehman Aziz, et al. Biomolecules. 2018 Mar;8(1):7. PMC5871976, F3

Interrelationship between PIM, AKT and mTOR adapted from figure 2 of []. AMP-dependent kinase (AMPK), eukaryotic translation initiation factor 4E (eIF-4E), eukaryotic translation initiation factor 4B (eIF-4B).

Automatic matches of the figure's words to Homo sapiens gene names (unchecked): EIF4E, TSC2, EIF4B
